Reaction: UDP (MNXM1102128) + 1-18:1-2-16:0-digalactosyldiacylglycerol (MNXM13871) = UDP-alpha-D-galactose (MNXM1104754) + 1-(9Z,12Z-octadecadienoyl)-2-(7Z,10Z,13Z-hexadecatrienoyl)-3-beta-D-galactosyl-sn-glycerol (MNXM7976)
Not balanced or not checked.

The same reaction in each source database:
- ModelSEED: UDP-galactose + 8 H+ + 1-(9Z,12Z-octadecadienoyl)-2-(7Z,10Z,13Z-hexadecatrienoyl)-3-O-beta-D-galactosyl-sn-glycerol = UDP + 1-18:1-2-16:0-digalactosyldiacylglycerol

Names: Digalactosyldiacylglycerol synthase; RXN-1225.c.chlamyexp.CPD-8080_CPD-8160; digalactosyldiacylglycerol synthase
EC numbers: 2.4.1.241 (digalactosyldiacylglycerol synthase)
Source identifiers: ModelSEED rxn38964
MetaNetX MNXR182654
